A KEGG ortholog group

Functional classification:
* KEGG Orthology (KO) > Brite Hierarchies > Protein families: genetic information processing > Ubiquitin system
* Ubiquitin system > Ubiquitin ligases (E3) > Multi subunit Ring-finger type E3 > SCF complex > Target recognizing subunit (F-box)

This ortholog is F-box and leucine-rich repeat protein 15.
KEGG ortholog K10281
Symbol: FBXL15

Genes in model organisms:
* Homo sapiens (human): FBXL15
* Mus musculus (house mouse): Fbxl15
* Drosophila melanogaster (fruit fly): jet
* Rattus norvegicus (rat): Fbxl15
* Danio rerio (zebrafish): fbxl15

References:
* Cui Y et al. SCFFBXL(1)(5) regulates BMP signalling by directing the degradation of HECT-type ubiquitin ligase Smurf1. EMBO J 30:2675-89 (2011) doi:10.1038/emboj.2011.155
